MNXR162150: Phospholipase D (18:1(9Z)/20:5(5Z,8Z,11Z,14Z,17Z)) (phosphatidylcholine)

Reaction: 1-9-octadecenoyl-2-5,8,11,14,17-eicosapentaenoyl-sn-glycerol-3-phosphate (MNXM1093559) + choline (MNXM90) = Phosphatidylcholine(18:1(9Z)/20:5(5Z,8Z,11Z,14Z,17Z)) (MNXM1093773) + H2O (WATER)
Not balanced or not checked.
Compounds:
- 1-9-octadecenoyl-2-5,8,11,14,17-eicosapentaenoyl-sn-glycerol-3-phosphate (MNXM1093559; biggM:pa1819Z205n3)
- choline (MNXM90; chebi:15354), C5H14NO, charge 1, SMILES C[N+](C)(C)CCO
- Phosphatidylcholine(18:1(9Z)/20:5(5Z,8Z,11Z,14Z,17Z)) (MNXM1093773; biggM:pc1819Z205n3)
- H2O (WATER; mnx:WATER), H2O, charge 0, SMILES [H]O[H]

The same reaction in each source database:
- BiGG PLDPC_OLE_EPA_c (Phospholipase D (18:1(9Z)/20:5(5Z,8Z,11Z,14Z,17Z)) (phosphatidylcholine)): Choline C5H14NO + H+ + 1-9-octadecenoyl-2-5,8,11,14,17-eicosapentaenoyl-sn-glycerol-3-phosphate = H2O H2O + Phosphatidylcholine(18:1(9Z)/20:5(5Z,8Z,11Z,14Z,17Z))
